Organism: Citrobacter koseri (strain ATCC BAA-895 / CDC 4225-83 / SGSC4696)

Sub-pathway: nicotinate D-ribonucleotide from nicotinate
Step 1 of 1: Nicotinate phosphoribosyltransferase, gene pncB (CKO_02134), UniProt A8AIE5, EC 6.3.4.21
  5-phospho-alpha-D-ribose 1-diphosphate + nicotinate + ATP + H2O = nicotinate beta-D-ribonucleotide + ADP + phosphate + diphosphate [RHEA:36163]
  Function: Catalyzes the synthesis of beta-nicotinate D-ribonucleotide from nicotinate and 5-phospho-D-ribose 1-phosphate at the expense of ATP.
  Evidence for the pathway: by sequence model

Sub-pathway: deamido-NAD(+) from nicotinate D-ribonucleotide
Step 1 of 1: Probable nicotinate-nucleotide adenylyltransferase, gene nadD (CKO_02517), UniProt A8AJG3, EC 2.7.7.18
  nicotinate beta-D-ribonucleotide + ATP + H(+) = deamido-NAD(+) + diphosphate [RHEA:22860]
  Function: Catalyzes the reversible adenylation of nicotinate mononucleotide (NaMN) to nicotinic acid adenine dinucleotide (NaAD).
  Evidence for the pathway: by sequence model

Sub-pathway: NAD(+) from deamido-NAD(+) (ammonia route)
Step 1 of 1: NH(3)-dependent NAD(+) synthetase, gene nadE (CKO_01765), UniProt A8AHD1, EC 6.3.1.5
  deamido-NAD(+) + NH4(+) + ATP = AMP + diphosphate + NAD(+) + H(+) [RHEA:21188]
  Evidence for the pathway: by sequence model

Pathway: NAD(+) biosynthesis (cofactor biosynthesis) in Citrobacter koseri (strain ATCC BAA-895 / CDC 4225-83 / SGSC4696).
